Carotenoids in Drug Discovery and Medicine: Pathways and Molecular Targets Implicated in Human Diseases
Carotenoids in Drug Discovery and Medicine: Pathways and Molecular Targets Implicated in Human Diseases. Damilohun Samuel Metibemu, et al. Molecules. 2022 Sep;27(18):6005. PMC9503763, F3

Mechanisms of carotenoids from Spondias mombin: (A) antagonism of XIAP regulation of apoptotic and inflammatory signaling and (B) inhibition of the kinase domain in the HER2 signaling pathway.

Candidate Homo sapiens genes, from OCR of the figure and alias matching: TNFRSF1A, TNF, DIABLO, XIAP, CASP1, CASP2, CASP4, CASP5, CASP6, CASP8, CASP9, CASP10, CASP12, CASP14, CASP3, CASP7, NFKB1, RELA, RELB, REL, NFKB2, MAPK1, MAPK3, MAPK11, MAPK12, MAPK13, MAPK14, MAPK8, MAPK9, MAPK10, IFI27, PSMD9, ZNRD2, DCTN6, TMED7, H3P23, ERBB2, PIK3CA, PIK3CB, PIK3CD, PIK3CG, PIK3R3, PIK3R4, PIK3R5, PIK3R6, PIK3R1, PIK3R2, AKT1, AKT2, AKT3, TP53, TP63, TP73
